Transport systems of one family in the Transporter Classification Database (α-Type Channels).

TMEM150c/Tentonin 3 of 249 aas and 6 TMSs. According to Anderson et al. 2018, it reglulates channels such as Piezo 1 and Piezo 2. According to Hong et al. 2016, it has inherent channel activity, but Ojeda-Alonso et al. 2022 could not demonstrate this, Nevertheless, Pak et al. 2024 showed that tentonin 3 is a pore-forming subunit of a slow inactivation mechanosensitive channel. They reported that tentonin 3/TMEM150C (TTN3) confers mechanically activating (MA) currents with slow inactivation kinetics in somato- and barosensory neurons. Thus, purified TTN3 proteins incorporated into the lipid bilayer displayed spontaneous and pressure-sensitive channel currents. These MA currents were conserved across vertebrates and differ from Piezo1 in activation threshold and pharmacological response. Deep neural network structure prediction programs coupled with mutagenetic analysis predicted a rectangular-shaped, tetrameric structure with six transmembrane helices and a pore at the inter-subunit center. The putative pore aligned with two helices of each subunit and had constriction sites whose mutations changed the MA currents. These findings suggest that TTN3 is a pore-forming subunit of a distinct slow inactivation MA channel, potentially possessing a tetrameric structure (Pak et al. 2024). It appears that Tentonin 3 may both modify some channels and be one as well. Kang and Lee 2024 have confirmed the ion channel activity of tentonin and examined its structure.
  Example: Tentonin, TMEM150c, of Homo sapiens
  Substrates: ion
  Protein: TMEM150C (B9EJG8) - Transmembrane protein 150C - Homo sapiens (Human) - 6 TMS - Cell membrane / Multi-pass membrane protein

The entry described above is The Tentonin or TMEM150 (TMEM150) Family (TC 1.A.154).